Reaction: 2 reduced [NADPH--hemoprotein reductase] + L-valine + 2 O2 = 2 oxidized [NADPH--hemoprotein reductase] + (E)-2-methylpropanal oxime + CO2 + 3 H2O
Not balanced or not checked.

The same reaction in each source database:
- Rhea: L-valine + 2 reduced [NADPH--hemoprotein reductase] + 2 O2 = (E)-2-methylpropanal oxime + 2 oxidized [NADPH--hemoprotein reductase] + CO2 + 3 H2O + 2 H(+)

Names: valine N-monooxygenase
EC numbers: 1.14.14.38 (valine N-monooxygenase)
Source identifiers: Rhea 28606
MetaNetX MNXR166551
